Possible Homo sapiens genes, matched automatically to the figure's text: MNT, MAX, MYCL, MYCN, MLX, MLXIP, MYC, MXD1, MXD4, MXD3, MGA

Caption: MNT and its place in the MAX-MLX network of interacting proteins. Through its interaction with both MAX and MLX, MNT is positioned to compete with both MLXIP/MLXIP1 and MYC family proteins for interaction with MLX and MAX respectively, and for binding to shared target genes. Whereas MYC and MLXIP complexes promote transcription, MNT complexes repress transcription. Chromatin is depicted to indicate histone modifications and architecture that acts to promote transcription (green marks, relaxed conformation, MYC-MAX and MXLIP/1-MLX) or repress transcription (red marks, closed conformation, MNT-MAX, MNT-MLX). MXD-MAX, MXD-MLX and MGA-MAX complexes also repress transcription and may function in concert with MNT complexes to antagonize transcription by MYC and MLXIP complexes and fine-tune the expression of shared target genes. For MNT, its abundance can be downregulated by hypoxia and specifically through the inhibitory mRNA binding by miR-210 which is strongly induced by hypoxia. MNT can also be downregulated by the ubiquitin ligase E6AP. The effect of mitogenic signaling on MNT appears variable, with evidence that MNT is significantly increased in settings of sustained proliferation, but that in the setting of growth-factor-induced cell cycle entry, phosphorylation of MNT by ERK acting downstream in the MAPK pathway transiently interferes with MNT binding to SIN3 corepressors and its ability to antagonize transcription by MYC. See text for additional details.
Paper: MNT and Emerging Concepts of MNT-MYC Antagonism. Guang Yang, et al. Genes (Basel). 2017 Feb;8(2):83. PMC5333072, Figure 1
Pathway figure: MNT and its place in the MAX-MLX network of interacting proteins
